DHRS7, dehydrogenase/reductase (SDR family) member 7 (Homo sapiens)
============================================================

Lipid-related gene in the LIPID MAPS Proteome Database (LMP006052). Gene ID 51635. UniProt Q9Y394.

Synonyms: SDR34C1; retDSR4; retSDR4
Alternate names: dehydrogenase/reductase SDR family member 7; retinal short-chain dehydrogenase/reductase 4; short chain dehydrogenase/reductase family 34C, member 1
Map Location: 14q23.1
EC Number: 1.1.-.-
Summary: Short-chain dehydrogenases/reductases (SDRs), such as DHRS7, catalyze the oxidation/reduction of a wide range of substrates, including retinoids and steroids (Haeseleer and Palczewski, 2000 [PubMed 10800688]).[supplied by OMIM, Jun 2009]
Similarity: Belongs to the short-chain dehydrogenases/reductases (SDR) family.
GO function: oxidoreductase activity (IEA)
GO component: membrane (IDA)
Domains: Glucose/ribitol dehydrogenase; NAD(P)-binding domain; Short-chain dehydrogenase/reductase SDR; Short-chain dehydrogenase/reductase, conserved site